Compound: (11Z,14Z)-Icosadienoyl-CoA
KEGG compound C16180
Also called: (11Z,14Z)-Icosa-11,14-dienoyl-CoA

## Properties
- Formula: C41H70N7O17P3S
- Exact mass: 1057.3762
- Mol weight: 1058.02

## Reactions
- (11Z,14Z)-Icosadienoyl-CoA + H2O <=> CoA + Icosadienoic acid (R08190, EC 3.1.2.-)
- (11Z,14Z)-Icosadienoyl-CoA + Reduced acceptor + Oxygen <=> (5Z,11Z,14Z)-Icosa-5,11,14-trienoyl-CoA + Acceptor + 2 H2O (R11057, EC 1.14.19.37)
- (11Z,14Z)-Icosadienoyl-CoA + 2 Ferrocytochrome b5 + Oxygen + 2 H+ <=> 8,11,14-Eicosatrienoyl-CoA + 2 Ferricytochrome b5 + 2 H2O (R12171, EC 1.14.19.3)

## Pathways
- Biosynthesis of unsaturated fatty acids (map01040)
- Fatty acid metabolism (map01212)

## Classification
- Lipids > FA  Fatty acyls > FA07 Fatty esters > FA0705 Fatty acyl CoAs

## Cross-references
- PubChem: 47205489
- ChEBI: 76534
- LIPIDMAPS: LMFA07050036
- J-GLOBAL: J2.798.580G
